passos1 (SBML model, repository ICB-DCM/solverstudy)

Organism: Homo sapiens

Compartments: cell (size 1) GO:0005623

Species
- ATMA: initial 0; UniProt Q13315 ATM
- ATMI: initial 200; UniProt Q13315 ATM
- GADD45: initial 0; UniProt O95257 GADD45G; UniProt O75293 GADD45B; UniProt P24522 GADD45A
- IR: initial 0
- Mdm2: initial 5; UniProt Q00987 MDM2
- Mdm2_P: initial 0; UniProt Q00987 MDM2
- Mdm2_mRNA: initial 10; UniProt Q00987 MDM2
- Mdm2_p53: initial 95; UniProt P04637 TP53; UniProt Q00987 MDM2
- ROS: initial 0; CHEBI:26523
- Sink: initial 1; fixed
- Source: initial 1; fixed
- basalROS: initial 10; CHEBI:26523
- damDNA: initial 0; CHEBI:16991
- p21: initial 0; UniProt P38936 CDKN1A
- p21_basal: initial 7; UniProt P38936 CDKN1A
- p21_mRNA: initial 1; UniProt P38936 CDKN1A
- p21step1: initial 0; UniProt P38936 CDKN1A
- p21step2: initial 0; UniProt P38936 CDKN1A
- p38: initial 100; UniProt Q16539 MAPK14
- p38_P: initial 0; UniProt Q16539 MAPK14
- p53: initial 5; UniProt P04637 TP53
- p53_P: initial 0; UniProt P04637 TP53
- p53_mRNA: initial 10; UniProt P04637 TP53

Reactions
1. ATMInactivation (biochemical reaction): ATMA => ATMI
   rate = kinactATM * ATMA
   GO:0006464
2. ATMactivation (biochemical reaction): ATMI + damDNA => ATMA + damDNA
   rate = kactATM * damDNA * ATMI
   GO:0006974
3. DNAdamage: IR => damDNA + IR
   rate = kdam * IR
   GO:0006950
4. DNArepair (degradation): damDNA => Sink
   rate = krepair * damDNA
   GO:0006281
5. GADD45activation2 (biochemical reaction): p21 => GADD45 + p21
   rate = kGADD45 * p21
   GO:0006412
6. GADD45degradation (degradation): GADD45 => Sink
   rate = kdegGADD45 * GADD45
   GO:0009056
7. Mdm2Degradation (degradation): Mdm2 => Sink
   rate = kdegMdm2 * Mdm2
   GO:0009056
8. Mdm2Pdegradation (degradation): Mdm2_P => Sink
   rate = kdegATMMdm2 * Mdm2_P
   GO:0009056
9. Mdm2Synthesis (translation): Mdm2_mRNA => Mdm2 + Mdm2_mRNA
   rate = ksynMdm2 * Mdm2_mRNA
   GO:0006412
10. Mdm2dephosorylation (dephosphorylation): Mdm2_P => Mdm2
   rate = kdephosMdm2 * Mdm2_P
   GO:0016311
11. Mdm2mRNADegradation (degradation): Mdm2_mRNA => Sink
   rate = kdegMdm2mRNA * Mdm2_mRNA
   GO:0009056
12. Mdm2mRNASynthesis1 (transcription): p53 => Mdm2_mRNA + p53
   rate = ksynMdm2mRNA * p53
   GO:0006351
13. Mdm2mRNASynthesis2 (transcription): p53_P => Mdm2_mRNA + p53_P
   rate = ksynMdm2mRNA * p53_P
   GO:0006351
14. Mdm2phoshorylation (phosphorylation): ATMA + Mdm2 => ATMA + Mdm2_P
   rate = kphosMdm2 * Mdm2 * ATMA
   GO:0016310
15. P53_Mdm2Binding (protein complex formation): Mdm2 + p53 => Mdm2_p53
   rate = kbinMdm2p53 * p53 * Mdm2
   GO:0006461
16. P53_Mdm2Release (dissociation): Mdm2_p53 => Mdm2 + p53
   rate = krelMdm2p53 * Mdm2_p53
   GO:0043241
17. ROSDNAdamage (biochemical reaction): ROS => damDNA + ROS
   rate = kdamROS * ROS
   GO:0034614
18. ROSgenerationP38 (production): p38_P => ROS + p38_P
   rate = kgenROSp38 * p38_P * kp38ROS
   GO:0052064
19. ROSremoval (degradation): ROS => Sink
   rate = kremROS * ROS
   GO:0009056
20. basalROSDNAdamage (biochemical reaction): basalROS => damDNA + basalROS
   rate = kdamBasalROS * basalROS
   GO:0034614
21. p21Synthesis1 (translation): p21_mRNA => p21step1 + p21_mRNA
   rate = ksynp21step1 * p21_mRNA
   GO:0006412
22. p21Synthesis2 (translation): p21step1 => p21step2
   rate = ksynp21step2 * p21step1
   GO:0006412
23. p21Synthesis3 (translation): p21step2 => p21
   rate = ksynp21step3 * p21step2
   GO:0006412
24. p21degradation (degradation): p21 => Sink
   rate = kdegp21 * p21
   GO:0009056
25. p21mRNADegradation (degradation): p21_mRNA => Sink
   rate = kdegp21mRNA * p21_mRNA
   GO:0009056
26. p21mRNASynthesis1 (transcription): p53 => p21_mRNA + p53
   rate = ksynp21mRNAp53 * p53
   GO:0006351
27. p21mRNASynthesis2 (transcription): p53_P => p21_mRNA + p53_P
   rate = ksynp21mRNAp53P * p53_P
   GO:0006351
28. p38activation (biochemical reaction): GADD45 + p38 => GADD45 + p38_P
   rate = kphosp38 * p38 * GADD45
   GO:0006464
29. p38inactivation (biochemical reaction): p38_P => p38
   rate = kdephosp38 * p38_P
   GO:0006464
30. p53Degradation (degradation): Mdm2_p53 => Mdm2
   rate = kdegp53 * Mdm2_p53
   GO:0009056
31. p53Mdm2IndepDegradation1 (degradation): p53_P => Sink
   rate = kdegp53mdm2ind * p53_P
   GO:0009056
32. p53Mdm2IndepDegradation2 (degradation): p53 => Sink
   rate = kdegp53mdm2ind * p53
   GO:0009056
33. p53Synthesis (translation): p53_mRNA => p53_mRNA + p53
   rate = ksynp53 * p53_mRNA
   GO:0006412
34. p53dephosorylation (phosphorylation): p53_P => p53
   rate = kdephosp53 * p53_P
   GO:0016310
35. p53mRNADegradation (degradation): p53_mRNA => Sink
   rate = kdegp53mRNA * p53_mRNA
   GO:0009056
36. p53mRNASynthesis (transcription): Source => p53_mRNA
   rate = ksynp53mRNA * Source
   GO:0006351
37. p53phoshorylation (phosphorylation): ATMA + p53 => ATMA + p53_P
   rate = kphosp53 * p53 * ATMA
   GO:0016310

Parameters
kGADD45 = 4e-06; kactATM = 2e-05; kbinMdm2p53 = 0.001155; kdam = 0.007; kdamBasalROS = 1e-09; kdamROS = 1e-05; kdegATMMdm2 = 0.0004; kdegGADD45 = 1e-05; kdegMdm2 = 0.000433; kdegMdm2mRNA = 0.0001; kdegp21 = 0.00019; kdegp21mRNA = 2.4e-05
kdegp53 = 0.000825; kdegp53mRNA = 0.0001; kdegp53mdm2ind = 8.25e-07; kdephosMdm2 = 0.5; kdephosp38 = 0.1; kdephosp53 = 0.5; kgenROSp38 = 0.00045; kinactATM = 0.0005; kp38ROS = 1; kphosMdm2 = 2; kphosp38 = 0.008; kphosp53 = 0.006
krelMdm2p53 = 1.155e-06; kremROS = 0.000383; krepair = 6e-05; ksynMdm2 = 0.000495; ksynMdm2mRNA = 0.0001; ksynp21mRNAp53 = 6e-08; ksynp21mRNAp53P = 6e-06; ksynp21step1 = 0.0004; ksynp21step2 = 4e-05; ksynp21step3 = 4e-05; ksynp53 = 0.006; ksynp53mRNA = 0.001

Events
- stopp38ROS: when time >= 691200, set kp38ROS = 0.6
- stopStress: when time >= 172860, set IR = 0
- stressCell: when time >= 172800, set IR = 200